[(1R)-1-hydroxy-2-(trimethylamino)ethyl]phosphonate (cpd38892) in ModelSEED biochemistry

formula C5H14NO4P, charge 0; SMILES C[N+](C)(C)C[C@H](O)P(=O)([O-])O; InChIKey YJIOAKRBBHTUPD-RXMQYKEDSA-N

Synonyms: (1R)-(1-hydroxy-2-trimethyl)aminoethylphosphonic acid; (1R)-(1-hydroxy-2-trimethylamino)ethylphosphonate

MetaCyc CPD-22923; ChEBI 149626

Formed in:
- O2 + 2-Oxoglutarate + 2-Trimethylaminoethylphosphonate => CO2 + Succinate + [(1R)-1-hydroxy-2-(trimethylamino)ethyl]phosphonate (rxn48679)
Consumed in:
- O2 + [(1R)-1-hydroxy-2-(trimethylamino)ethyl]phosphonate => Phosphate + 2 H+ + BET (rxn55418)